TRAJ1 (Homo sapiens): relations recorded in Comparative Toxicogenomics Database

TRAJ1 is affected by S-(1,2-dichlorovinyl)-L-cysteine [PMID 35811015]; lipopolysaccharide [PMID 35811015].